Relations of Homo sapiens ERBIN in Comparative Toxicogenomics Database, through Pathway Commons
Gene-to-gene relations here were derived automatically, often by joining two papers through a shared chemical. They need not mean that one gene acts on the other.

ERBIN has its expression controlled by PIK3CA [PMID 20453058].
ERBIN is affected by 2,2',4,4'-Tetrabromodiphenyl ether [PMID 31675489]; 2,4,6-tribromophenol [PMID 31675489]; 2,4-dibromophenyl 2,4,6-tribromophenyl ether [PMID 31675489]; 3,3',5,5'-tetrabromobisphenol A [PMID 31675489]; 4,4'-sulfonyldiphenol [PMID 31601247]; Arsenic [PMID 18414638]; FR900359 [PMID 37730182]; N(alpha)-methyl-L-tryptophan [PMID 31054353]; Rosiglitazone [PMID 20847119]; acetylsalicylic acid [PMID 15928584]; aristolochic acid A [PMID 33212167]; atrazine [PMID 22378314]; benzo[a]pyrene [PMID 27901495]; benzo[a]pyrene diol epoxide I [PMID 19150397]; bisphenol A [PMID 31675489]; cadmium atom [PMID 21120746]; caffeine [PMID 35688186]; cisplatin [PMID 27594783]; copper(II) sulfate [PMID 19549813]; coumarin [PMID 35688186]; cyclosporin A [PMID 25562108]; decabromodiphenyl ether [PMID 31675489]; dicrotophos [PMID 28302478]; diethylstilbestrol [PMID 36621641]; doxorubicin [PMID 29803840].
ERBIN is affected by fulvestrant [PMID 31601247]; leflunomide [PMID 28988120]; menadione [PMID 20044591]; paracetamol [PMID 21420995]; perfluorooctane-1-sulfonic acid [PMID 27153767]; perfluorooctanoic acid [PMID 26879310]; pioglitazone [PMID 20847119]; progesterone [PMID 18037150, 23012394]; sodium arsenite [PMID 34032870]; tert-butyl hydroperoxide [PMID 20847119]; trichostatin A [PMID 28542535]; troglitazone [PMID 20847119]; urethane [PMID 28818685]; valproic acid [PMID 25979313, 29154799].